Species unique MEGENA modules
Common and species-specific molecular signatures, networks, and regulators of influenza virus infection in mice, ferrets, and humans. Christian V. Forst, et al. Sci Adv. 2022 Oct;8(40):eabm5859. PMC9534503, F6

Unique network modules in (A) human MDM cells, (B) HTBE cells, (C and D) mouse lung, and (E) ferret lower lung are shown. Red nodes denote up-regulation, and blue nodes denote down-regulation. Diamond-shaped nodes are key regulators. Species unique MEGENA modules were identified by enrichment for SRG (JTG) intersection signatures from all eight systems. Modules with significant enrichment in one species but not in any other were deemed unique. (A) The human (MDM) M104 unique module with 30 nodes and 78 edges is ranked number 75 and is responsible for the negative regulation of leukocyte activation. CR1L, HLA-G, MNDA, and RBM34 are key regulators in this module. Most of the genes in this pathway are up-regulated. (B) The number 67 ranked regulation of endocannabinoid signaling/endosomal vacuolar pathway with 114 nodes, 326 edges, and key regulators HDGFRP2, PDGFC, SMPDT, TIPARP, TJAP1, and U2AF2 is shown. (C) The number 136 ranked and predominantly down-regulated mouse module M473 relevant for sphingolipid signaling has 27 nodes and 67 edges. The sole key regulator is ANXA11. (D) M631 is a number 49 ranked and up-regulated mouse module responsible for positive regulation of T cell cytokine production with CTSS as a single key regulator. M631 has 23 nodes and 57 edges. (E) The number 170 ranked ferret lower lung module M14 with 202 nodes and 565 edges shows minichromosome maintenance (MCM) and cell cycle functionality. Key regulators are ARHGAP21, ARPC1B, ATP6V0C, CD3D, CD3E, CD3G, CDC42BPG, CFL1, DPP3, ECT2, ENO1, ENSMPUG00000006004 (putative MELK), ENSMPUG00000008504 (putative TRBC2), IFT81, MCM10, MCM4, MKI67, TPPP3, TRAC, TRADD, UBE2V1, and UNC93B1.

Automatic matches of the figure's words to Homo sapiens gene names (unchecked): SLC39A4, AKR7A2, FGD2, SPNS1, ANXA11, RBM34, HLA-G, AKT1S1, FANCE, MYBL2, DCK, MELK, MCM10, ZNF74, TPX2, ECT2, TUBB, KPNA2, SAV1, IQCC, BPGM, VAT1, B2M, PAMR1, NT5C2, NT5DC2, VPS39, ZCCHC8, CTSS
Automatic matches of the figure's words to Mus musculus gene names (unchecked): Slc39a4, Fgd2, Spns1, Anxa11, Rbm34, Akt1s1, Fance, Mybl2, Dck, Mcm4, Melk, Mcm10, Tpx2, Ect2, Kpna2, Sav1, Iqcc, Bpgm, Vat1, B2m, rol, Pamr1, Nt5c2, Nt5dc2, Vps39, Zcchc8, Ctss, fc
